Relations of Saccharomyces cerevisiae apo-[acyl-carrier protein] in KEGG, through Pathway Commons
Pathway Commons derived these pairs by rule from the database's reactions. Any PMIDs belong to those reactions, and may not test the pair.

apo-[acyl-carrier protein] is used to produce adenosine 3',5'-bismonophosphate; holo-[acyl-carrier protein].
apo-[acyl-carrier protein] reacts with coenzyme A.